PLXNA3-RANBPM complex

Organism: Homo sapiens

Subunits
Plexin-A3 (PLXNA3, UniProt P51805). Coreceptor for SEMA3A and SEMA3F. Necessary for signaling by class 3 semaphorins and subsequent remodeling of the cytoskeleton. Plays a role in axon guidance in the developing nervous system. Regulates the migration of sympathetic neurons, but not of neural crest precursors. Required for normal dendrite spine morphology in pyramidal neurons. May play a role in regulating semaphorin-mediated programmed cell death in the developing nervous system. Class 3 semaphorins bind to a complex composed of a neuropilin and a plexin. The plexin modulates the affinity of the complex for specific semaphorins, and its cytoplasmic domain is required for the activation of down-stream signaling events in the cytoplasm.
Ran-binding protein 9 (RANBP9, UniProt Q96S59). May act as an adapter protein to couple membrane receptors to intracellular signaling pathways. May be involved in signaling of ITGB2/LFA-1 and other integrins. Enhances HGF-MET signaling by recruiting Sos and activating the Ras pathway. Involved in activation of androgen and glucocorticoid receptor in the presence of their cognate hormones. Stabilizes TP73 isoform Alpha, probably by inhibiting its ubiquitination, and increases its proapoptotic activity. Inhibits the kinase activity of DYRK1A and DYRK1B. Inhibits FMR1 binding to RNA